Text mining of the figure suggests these Homo sapiens genes: SHMT1, HLA-DRB1, TYMS, DHFR

Caption: Tetrahydrofolate (THF)-mediated one-carbon metabolism is required for the synthesis of purines, thymidylate and the remethylation of homocysteine to methionine. The hydroxymethyl group of serine is the major source of one-carbon units which are generated in the mitochondria in the form of formate, or in the cytoplasm through the activity of SHMT1. Mitochondrial-derived formate can enter the cytoplasm and function as a one-carbon unit for folate metabolism. 5,10-methyleneTHF can be generated in the cytoplasm from formate or serine, and the sources of 5,10-methyleneTHF exist in equilibrium. The SHMT1 enzyme also inhibits homocysteine remethylation by sequestering 5-methylTHF in the cytoplasm. The de novo thymidylate synthesis pathway involves the three enzymes, SHMT1, TYMS and DHFR, while the salvage pathway involves TK1. Abbreviations: MTHFR, methylenetetrahydrofolate reductase; SHMT1, cytoplasmic serine hydroxymethyltransferase; DHFR, dihydrofolate reductase; TK1, cytoplasmic thymidine kinase; TYMS, thymidylate synthase; MS, methionine synthase, AdoMet, S-adenosylmethionine; AdoHcy, S-adenosylhomocysteine; THF, tetrahydrofolate. The one-carbon is labeled in bold.
Paper: Shmt1 Heterozygosity Impairs Folate-Dependent Thymidylate Synthesis Capacity and Modifies Risk of Apcmin-Mediated Intestinal Cancer Risk. Amanda J. MacFarlane, et al. Cancer Res. ;71(6):2098-2107. PMC3059437, F1
Pathway figure: Shmt1 Heterozygosity Impairs Folate-Dependent Thymidylate Synthesis Capacity and Modifies Risk of Apcmin-Mediated Intestinal Cancer Risk
